MNXR143033: Mn4+ exchange

Reaction: manganese(4+) [side 1] = manganese(4+) [side 2]
Mass and charge balanced. Transport between compartments.
Compounds:
- manganese(4+) (MNXM61095; chebi:25158), Mn, charge 4, SMILES [Mn+4]

The same reaction in each source database:
- BiGG EX_mn4_e (Mn4+ exchange): Mn4+ [model boundary] = Mn4+ [extracellular]
